A KEGG ortholog group

Pathways:
Estrogen signaling pathway (map04915)

Diseases:
Major depressive disorder (H01646)

Functional classification:
KEGG Orthology (KO) > Brite Hierarchies > Protein families: genetic information processing > Chaperones and folding catalysts
Enzymes > 5. Isomerases > 5.2  cis-trans-Isomerases > 5.2.1  cis-trans Isomerases (only sub-subclass identified to date) > 5.2.1.8  peptidylprolyl isomerase
Chaperones and folding catalysts > Protein folding catalysts > Peptidyl prolyl isomerase > FKBP

This ortholog is FK506-binding protein 4/5.
KEGG ortholog K09571
Symbol: FKBP4_5
EC: 5.2.1.8

Genes in model organisms:
Homo sapiens (human): FKBP4, FKBP5
Mus musculus (house mouse): Fkbp4, Fkbp5
Drosophila melanogaster (fruit fly): Fkbp59
Caenorhabditis elegans (nematode): fkb-6
Arabidopsis thaliana (thale cress): ROF1
Rattus norvegicus (rat): Fkbp4, Fkbp5
Danio rerio (zebrafish): fkbp4, fkbp5
Oryza sativa japonica (Japanese rice): 4329388, 4335556, 4346090

Cross-references:
GO: 0005528

References:
Peattie DA et al. Expression and characterization of human FKBP52, an immunophilin that associates with the 90-kDa heat shock protein and is a component of steroid receptor complexes. Proc Natl Acad Sci U S A 89:10974-8 (1992) PMID:1279700
Shim S et al. Peptidyl-prolyl isomerase FKBP52 controls chemotropic guidance of neuronal growth cones via regulation of TRPC1 channel opening. Neuron 64:471-83 (2009) doi:10.1016/j.neuron.2009.09.025
